Class: enzyme

Members:
1. ubiquitin conjugating enzyme E2 D1: UBE2D1 (ubiquitin conjugating enzyme E2 D1)
2. ubiquitin conjugating enzyme E2 D2: UBE2D2 (ubiquitin conjugating enzyme E2 D2)

Target family: E2 ubiquitin-conjugating enzymes